Imipenem (cpd04067) in ModelSEED biochemistry

formula C12H17N3O4S, charge 0, mass 299.0; SMILES C[C@@H](O)[C@H]1C(=O)N2C(C(=O)[O-])=C(SCC[NH+]=CN)C[C@H]12; InChIKey ZSKVGTPCRGIANV-ZXFLCMHBSA-N

Synonyms: Imipenem anhydrous; N-Formimidoylthienamycin; tienamycin

KEGG C06665; MetaCyc CPD-9231

Formed in:
- H2O [inside] + ATP [inside] + Imipenem [inside] => ADP [inside] + Phosphate [inside] + H+ [inside] + Imipenem [outside] (rxn18863, EC 3.6.3.44)